A pathway in Homo sapiens.

Steps of the pathway (the order is not curated; it follows the arrows of the diagram):
1. PTHLH leads to (ITGA6, ITGB4)
2. (ITGA6, ITGB4) leads to PI3-K (PIK3CG)
3. PI3-K (PIK3CG) leads to (AKT1, AKT2, AKT3)
4. (AKT1, AKT2, AKT3) is converted to BCL-2 family (BCL2L10, MCL-1 (MCL1), BOK, BCL2L12, BCL2A1, BCL2L15, BID, BCL2L1, BCL2L2, BAK1, BCL2L14, BCL2, BAX, BCL2L13)
5. (AKT1, AKT2, AKT3) inhibits (GSK3A, GSK3B)
6. BCL-2 family (BCL2L10, MCL-1 (MCL1), BOK, BCL2L12, BCL2A1, BCL2L15, BID, BCL2L1, BCL2L2, BAK1, BCL2L14, BCL2, BAX, BCL2L13) inhibits [Apoptosis]
7. (GSK3A, GSK3B) leads to MYC
8. MYC inhibits [Apoptosis]
9. siRNA Integrin A6 inhibits ITGA6
10. Growth factor receptors leads to (ITGA6, ITGB4)
11. siRNA Integrin B4 inhibits ITGB4
12. siRNA PIK3CA inhibits PI3-K (PIK3CG)

Gene products (24): GSK3A, AKT1, BCL2L10, MCL1, ITGA6, BOK, BCL2L12, BCL2A1, BCL2L15, ITGB4, GSK3B, MYC, PTHLH, BID, BCL2L1, PIK3CG, BCL2L2, BAK1, BCL2L14, BCL2, BAX, BCL2L13, AKT2, AKT3

This is the pathway: Apoptosis regulation by parathyroid hormone-related protein
Homo sapiens pathway, WikiPathways WP3872
Classified as: prostate cancer; regulatory pathway

This pathway is based on Figure 8 of "Parathyroid hormone-related protein regulates cell survival pathways via integrin alpha6beta4-mediated activation of phosphatidylinositol 3-kinase/Akt signaling."(See Bibliography). Intracrine PTHrP inhibits apoptosis by activating the PI3-K/Akt pathway by increasing levels of integrin A6B4, which signals in harmony with growth factor receptors. The activation of Akt increases the ratio of anti-apoptosis members to pro-apoptosis members in the Bcl-2 family. The activation of Akt deactivates GSK-3 which leads to higher levels of c-myc, therefore leading to lower levels of apoptosis. Overall, intracrine PTHrP has the effect of increased cell survival on C4-2 cells.

Proteins on this pathway have targeted assays available via the CPTAC Assay Portal

Linked pathways: Apoptosis
Notes on components:
- ITGA6: "Integrin A6" originally
- ITGB4: "Integrin B4" originally
- PTHLH: "Intracrine PTHrP" originally
- BCL2: Increases the ratio of anti-apoptosis members to pro-apoptosis members.
References:
- Bhatia V et al. (2009) Parathyroid hormone-related protein regulates cell survival pathways via integrin alpha6beta4-mediated activation of phosphatidylinositol 3-kinase/Akt signaling. Mol Cancer Res. PMID 19584267